Oxytocin signaling
Organism: Bos taurus. WikiPathways WP3222.
This pathway was inferred from Homo sapiens pathway WP2889 with a 80.0% conversion rate.
Classified as: oxytocin signaling pathway

This pathway shows a high-level overview of oxytocin signaling.

How the pathway is wired (the order is not curated; it follows the arrows of the diagram):
1. Oxytocin leads to OXTR
2. OXTR leads to GNAQ
3. GNAQ leads to PLCD1
4. GNAQ leads to [MAPK signaling] (dashed line)
5. PLCD1 leads to DAG
6. PLCD1 leads to IP3
7. DAG leads to PKC isozyme family
8. PKC isozyme family leads to CD38
9. PKC isozyme family leads to [Protein synthesis] (dashed line)
10. CD38 leads to Ca²⁺ (dashed line)
11. Ca²⁺ leads to [Oxytocin release (OXT neurons)] (dashed line)
12. IP3 leads to [Contraction (myometrial cell, mammary gland myoepithelial cell)] (dashed line)

Members (4): PLCD1, OXTR, CD38, GNAQ

Compounds: Ca²⁺ (CHEBI:29108), Oxytocin (CHEBI:7872), IP3 (PubChem-compound 439456), DAG (CHEBI:49172)

Linked pathways: MAPK signaling; Contraction (myometrial cell, mammary gland myoepithelial cell); Oxytocin release (OXT neurons); Protein synthesis